Organism: Dehalococcoides mccartyi (strain CBDB1)

Sub-pathway: AMP from IMP
Step 1 of 2: Adenylosuccinate synthetase, gene purA (cbdbA939), UniProt Q3ZXV0, EC 6.3.4.4
  IMP + L-aspartate + GTP = N(6)-(1,2-dicarboxyethyl)-AMP + GDP + phosphate + 2 H(+) [RHEA:15753]
  Cofactors: Mg(2+)
  Location: Cytoplasm
  Evidence for the pathway: by sequence model

Pathway: AMP biosynthesis via de novo pathway (purine metabolism) in Dehalococcoides mccartyi (strain CBDB1).
